Organism: Clostridium kluyveri (strain ATCC 8527 / DSM 555 / NBRC 12016 / NCIMB 10680 / K1)

Sub-pathway: AMP from IMP
Step 1 of 2: Adenylosuccinate synthetase, gene purA (CKL_0087), UniProt A5N4D3, EC 6.3.4.4
  IMP + L-aspartate + GTP = N(6)-(1,2-dicarboxyethyl)-AMP + GDP + phosphate + 2 H(+) [RHEA:15753]
  Cofactors: Mg(2+)
  Location: Cytoplasm
  Function: Plays an important role in the de novo pathway of purine nucleotide biosynthesis. Catalyzes the first committed step in the biosynthesis of AMP from IMP.
  Evidence for the pathway: by sequence model

Pathway: AMP biosynthesis via de novo pathway (purine metabolism) in Clostridium kluyveri (strain ATCC 8527 / DSM 555 / NBRC 12016 / NCIMB 10680 / K1).
